# Tabtoxin <=> Isotabtoxin
KEGG reaction R10895

Equation:
Tabtoxin <=> Isotabtoxin

Compounds:
  Tabtoxin (C20917, C11H19N3O6)
  Isotabtoxin (C20919, C11H19N3O6)

Substrate-product pairs:
  Tabtoxin / Isotabtoxin (RC03304)

Pathways:
  Monobactam biosynthesis (map00261)

Comment:
  non-enzymatic isomerization
